Organism: Homo sapiens
EC: 2.7.11.25
General function: Involved in protein kinase activity
Specific function: Component of a protein kinase signal transduction cascade. Phosphorylates and activates MAP2K4 and MAP2K6, which in turn activate the JNK and p38 MAP kinases, respectively. Overexpression induces apoptotic cell death
Domains: Pkinase (PF00069)

Associated metabolites:
Magnesium; Adenosine triphosphate; ADP; Lipopolysaccharide

Gene Ontology:
Function: protein serine/threonine kinase activity; protein kinase activity; atp binding; adenyl ribonucleotide binding; purine nucleoside binding; nucleoside binding; kinase activity; transferase activity, transferring phosphorus-containing groups; transferase activity; adenyl nucleotide binding; binding; catalytic activity
Process: protein amino acid phosphorylation; phosphorylation; phosphate metabolic process; phosphorus metabolic process; cellular metabolic process; metabolic process

References:
PMID 14574404, PMID 15489334, PMID 18669648, PMID 19369195, PMID 18088087, PMID 17344846, PMID 11090355, PMID 15310755, PMID 8940179, PMID 8974401, PMID 9743501, PMID 11298454, PMID 11920685, PMID 12813029, PMID 15094778, PMID 17456047, PMID 17210579, PMID 18408005, PMID 19590015

Protein: Mitogen-activated protein kinase kinase kinase 5 (gene MAP3K5, UniProt Q99683, HMDBP08751, locus 6q22.33); also called ASK-1, Apoptosis signal-regulating kinase 1, MAPK/ERK kinase kinase 5, MEK kinase 5, MEKK 5